CBX4 (chromobox homolog 4)
Signalling relations curated in SPIKE. Organism: Homo sapiens.

Member of: SUMO ligases (family); SUMO E3 ligases (family); PRC1 (complex)
Downstream: CBX4 activates (+) CTCF by sumoylation [MacPherson 2009, PMID 19029252]
Interacts with: KMT2A [PMID 12829790]; UBE2I (IP) [PMID 16713569]; BMI1 (IP) [PMID 17332741]; HNF4A [PMID 10882111]; CBX8 (IP) [PMID 17332741]; RB1 (IP) [PMID 16189514]; CTBP2 (IP) [PMID 16713569]; RNF2 (IP) [PMID 16169070]; RING1 (IP) [PMID 16189514]